A compound

Properties
  Formula: C19H32O2
  Exact mass: 292.2402
  Mol weight: 292.4562

Reactions
  this compound + NAD+ <=> 16-Oxosteroid + NADH + H+ (R03226, EC 1.1.1.147)
  this compound + NADP+ <=> 16-Oxosteroid + NADPH + H+ (R03227, EC 1.1.1.147)
  this compound <=> 16beta-Hydroxysteroid (R03228, EC 5.1.99.2)

Name of this compound: 16alpha-Hydroxysteroid
KEGG compound C01090

Comment
  Generic compound in reaction hierarchy

Cross-references
  PubChem: 4325
  ChEBI: 16799
  NIKKAJI: J2.731.214D
